Pathway: 2-deoxy-D-ribose 1-phosphate degradation
Organism: Dictyoglomus thermophilum (strain ATCC 35947 / DSM 3960 / H-6-12)

Class: Carbohydrate degradation

Sub-pathway: D-glyceraldehyde 3-phosphate and acetaldehyde from 2-deoxy-alpha-D-ribose 1-phosphate
Step 1 of 2: Phosphopentomutase, gene deoB (DICTH_1362), UniProt B5YF73, EC 5.4.2.7
  2-deoxy-alpha-D-ribose 1-phosphate = 2-deoxy-D-ribose 5-phosphate [RHEA:27658]
  alpha-D-ribose 1-phosphate = D-ribose 5-phosphate [RHEA:18793]
  Cofactors: Mn(2+)
  Location: Cytoplasm
  Function: Isomerase that catalyzes the conversion of deoxy-ribose 1-phosphate (dRib-1-P) and ribose 1-phosphate (Rib-1-P) to deoxy-ribose 5-phosphate (dRib-5-P) and ribose 5-phosphate (Rib-5-P), respectively.
  Evidence for the pathway: by sequence model
